MIR19A (microRNA 19a)
Signalling relations curated in SPIKE. Organism: Homo sapiens.

Member of: mir-19 (family)
Downstream: MIR19A inhibits (-) CCND1. Luciferase activity assay [Qin 2010, PMID 20133739]
Downstream: MIR19A inhibits (-) BCL2L11. Western blot [Doebele 2010, PMID 20299512]
Downstream: MIR19A inhibits (-) NR4A2. Luciferase activity assay [Tsai 2010, PMID 19885849]
Downstream: MIR19A inhibits (-) ERBB4. Luciferase activity assay [Tsai 2010, PMID 19885849]
Downstream: MIR19A inhibits (-) THBS1. Western blot [Doebele 2010, PMID 20299512]
Downstream: MIR19A inhibits (-) PTEN [Lewis 2003, PMID 14697198]
Downstream: MIR19A inhibits (-) BMPR2. Luciferase activity assay [Brock 2009, PMID 19390056]
Downstream: MIR19A inhibits (-) ESR1. Luciferase activity assay [Loven 2010, PMID 20080637]